KF 17837
organism not stated, Comparative Toxicogenomics Database, MeSH C081198

Interactions in context:
- KF 17837 binds to and results in decreased activity of ADORA2A protein (PMID 15111244, 8045270)
